Ligand: octopamine
Type: metabolite

Targets:
TA1 receptor [TAAR1] (agonist, full agonist; pEC50 4.8-5.8; human; PMID 11459929, 18524885, 17038507, 19725810, 22073124)
TA1 receptor [Taar1] (agonist, full agonist; pEC50 5.4-5.8; mouse; PMID 17212650, 19725810)
TA1 receptor [Taar1] (agonist, full agonist; pEC50 5.9; rat; PMID 11723224)